# nitrous-oxide:menaquinone oxidoreductase
KEGG reaction R09445

Equation:
2 Nitric oxide + Menaquinol <=> Nitrous oxide + Menaquinone + H2O

Compounds:
H2O (C00001, H2O)
Nitric oxide (C00533, NO)
Menaquinone (C00828, C16H16O2(C5H8)n)
Nitrous oxide (C00887, N2O)
Menaquinol (C05819, C16H18O2(C5H8)n)

Substrate-product pairs:
Menaquinone / Menaquinol (RC00819)
Nitric oxide / Nitrous oxide (RC02794)

Enzymes:
nitric oxide reductase (menaquinol) (EC 1.7.5.2)

Cross-references:
RHEA: 30218
